Glycine exchange in an organism that the file does not name
Subsystem of OptFlux repository model iAK692, a genome-scale metabolic model of an organism that the file does not name. It holds 2 reactions.

1. Glycine transport via diffusion (extracellular to periplasm)
   glycine [cytosol] <-> glycine [extra_organism] Closed in the default model.

Boundary reactions, extra_organism, closed by default: glycine.